Protein: ITM2A (integral membrane protein 2A)
Species: Homo sapiens
Database: PhosphoSitePlus regulatory sites
Protein type: Membrane protein, integral
UniProt: O43736

Modified sites with a known effect (1):
- T35 phosphorylation: TVRTQILtGKELRVA | function: enzymatic activity, induced | process: carcinogenesis, inhibited; autophagy, induced | note: mTOR enzymatic activity induced | PMID 31438969
